MNXR109941: N-acetylglucosaminyl-phosphatidylinositol de-N-acetylase  [SP:A8INV6_CHLRE]

Reaction: acetate (MNXM26) + G00144 (MNXM7902) = G00143 (MNXM9315) + H2O (WATER)
Not balanced or not checked.
EC numbers: 3.5.1.89 (N-acetylglucosaminylphosphatidylinositol deacetylase)

The same reaction in each source database:
- KEGG R05917: G00143 + H2O <=> G00144 + Acetate
- ModelSEED rxn34310 (N-acetylglucosaminyl-phosphatidylinositol de-N-acetylase  [SP:A8INV6_CHLRE]; N-acetylglucosaminyl-phosphatidylinositol de-N-acetylase [SP:A8INV6_CHLRE]; R_R05917_c): H2O + G00143 = Acetate + G00144
